PLA2G2F: pathway-derived functional interactions
Reactome functional interaction network. Organism: Homo sapiens.

PLA2G2F is inhibited by (-) [inhibition] PLA2R1.